MNXR130664: carbonyl reductase (NADPH)

Reaction: Unknown + NADP(+) = 3-Benzoylpyridine + NADPH
Not balanced or not checked.
EC numbers: 1.1.1.184 (carbonyl reductase (NADPH))

The same reaction in each source database:
- SABIO-RK 11633: H+ + NADPH + 3-Benzoylpyridine = Unknown + NADP+
